Reaction: H(+) + 9H-carbazole + O2 + NADPH = 2'-aminobiphenyl-2,3-diol + NADP(+)
Mass and charge balanced.

The same reaction in each source database:
- KEGG: Carbazole + NADPH + H+ + Oxygen <=> 2'-Aminobiphenyl-2,3-diol + NADP+
- Rhea: 9H-carbazole + NADPH + O2 + H(+) = 2'-aminobiphenyl-2,3-diol + NADP(+)
- ModelSEED: NADPH + O2 + H+ + Carbazole = NADP + 2'-Aminobiphenyl-2,3-diol

Names: 9H-carbazole,NADPH:oxygen oxidoreductase (2,3-hydroxylating); 9H-carbazole,NAD(P)H:oxygen oxidoreductase (2,3-hydroxylating); CARDO; R09512; carbazole 1,9a-dioxygenase
EC numbers: 1.14.12.22 (carbazole 1,9a-dioxygenase)
Source identifiers: KEGG R09512, Rhea 27842, ModelSEED rxn16354
MetaNetX MNXR112932
